Reaction: benzoate (MNXM217) + NH4(+) (MNXM729302) = benzonitrile (MNXM3919) + 2 H2O (WATER)
Mass and charge balanced.
Compounds:
- benzoate (MNXM217; chebi:16150), C7H5O2, charge -1, SMILES O=C([O-])C1=CC=CC=C1
- NH4(+) (MNXM729302; chebi:28938), H4N, charge 1, SMILES [H][N+]([H])([H])[H]
- benzonitrile (MNXM3919; chebi:27991), C7H5N, charge 0, SMILES N#CC1=CC=CC=C1
- H2O (WATER; mnx:WATER), H2O, charge 0, SMILES [H]O[H]

The same reaction in each source database:
- KEGG: Benzonitrile + 2 H2O <=> Benzoate + Ammonia
- ModelSEED: 2 H2O + Cyanobenzene = NH3 + Benzoate

Names: nitrile aminohydrolase; Nitrile aminohydrolase; R05591; nitrilase
EC numbers: 3.5.5.1 (nitrilase)
Source identifiers: KEGG R05591, ModelSEED rxn03870
MetaNetX MNXR109703
